Subunit: TLR1
Organism: Homo sapiens

Complexes listed under this subunit:
TLR1-TLR10 toll-like receptor complex: TLR1, TLR10 [ComplexPortal; PMID 34180006, 14755292, 33576548]
TLR1-TLR2 complex: TLR2, TLR1 [CORUM, Compleat, ComplexPortal, PDB, SPIKE; PMID 17889651, 34180006, 14755292, 33576548, 23430250; PDB:2z7x]